Ortholog: MFS transporter, MHS family, metabolite:H+ symporter
KEGG ortholog K08173
Symbol: ydfJ

Functional classification
- KEGG Orthology (KO) > Brite Hierarchies > Protein families: signaling and cellular processes > Transporters
- Transporters > Major facilitator superfamily (MFS) > Organic acid transporters > Metabolite:H+ symporter (MHS) family

Genes in model organisms
- Escherichia coli K-12 MG1655: ydfJ

Cross-references
- COG: COG0477
- TC: 2.A.1.6.9

References
- Tang G et al. Identification of a novel bacterial K(+) channel. J Membr Biol 242:153-64 (2011) PMID:21744086
